Type: complex
Organism: Homo sapiens

Curated causal relations that act on it:
1. ACTB (Actin, cytoplasmic 1) is a component of [this complex].
  Evidence (PMID 25195934; Homo sapiens): The BAF (mammalian SWI/SNF) complexes are a family of multi-subunit ATP-dependent chromatin remodelers that use ATP hydrolysis to alter chromatin structure. Distinct BAF complex compositions are possible through combinatorial assembly of homologous subunit families and can serve non-redundant functions. In mammalian neural development, developmental stage-specific BAF assemblies are found in embryonic stem cells, neural progenitors and postmitotic neurons. In particular, the neural progenitor-specific BAF complexes are essential for controlling the kinetics and mode of neural progenitor cell division, while neuronal BAF function is necessary for the maturation of postmitotic neuronal phenotypes as well as long-term memory formation.
2. ACTL6A (Actin-like protein 6A) is a component of [this complex].
  Evidence (PMID 25195934; Homo sapiens): The BAF (mammalian SWI/SNF) complexes are a family of multi-subunit ATP-dependent chromatin remodelers that use ATP hydrolysis to alter chromatin structure. Distinct BAF complex compositions are possible through combinatorial assembly of homologous subunit families and can serve non-redundant functions. In mammalian neural development, developmental stage-specific BAF assemblies are found in embryonic stem cells, neural progenitors and postmitotic neurons. In particular, the neural progenitor-specific BAF complexes are essential for controlling the kinetics and mode of neural progenitor cell division, while neuronal BAF function is necessary for the maturation of postmitotic neuronal phenotypes as well as long-term memory formation.
3. ARID1A (AT-rich interactive domain-containing protein 1A) is a component of [this complex].
  Evidence (PMID 25195934; Homo sapiens): The BAF (mammalian SWI/SNF) complexes are a family of multi-subunit ATP-dependent chromatin remodelers that use ATP hydrolysis to alter chromatin structure. Distinct BAF complex compositions are possible through combinatorial assembly of homologous subunit families and can serve non-redundant functions. In mammalian neural development, developmental stage-specific BAF assemblies are found in embryonic stem cells, neural progenitors and postmitotic neurons. In particular, the neural progenitor-specific BAF complexes are essential for controlling the kinetics and mode of neural progenitor cell division, while neuronal BAF function is necessary for the maturation of postmitotic neuronal phenotypes as well as long-term memory formation.
4. PHF10 (PHD finger protein 10) is a component of [this complex].
  Evidence (PMID 25195934; Homo sapiens): The BAF (mammalian SWI/SNF) complexes are a family of multi-subunit ATP-dependent chromatin remodelers that use ATP hydrolysis to alter chromatin structure. Distinct BAF complex compositions are possible through combinatorial assembly of homologous subunit families and can serve non-redundant functions. In mammalian neural development, developmental stage-specific BAF assemblies are found in embryonic stem cells, neural progenitors and postmitotic neurons. In particular, the neural progenitor-specific BAF complexes are essential for controlling the kinetics and mode of neural progenitor cell division, while neuronal BAF function is necessary for the maturation of postmitotic neuronal phenotypes as well as long-term memory formation.
5. SMARCA2 (SWI/SNF-related matrix-associated actin-dependent regulator of chromatin subfamily A member 2) is a component of [this complex].
  Evidence (PMID 25195934; Homo sapiens): The BAF (mammalian SWI/SNF) complexes are a family of multi-subunit ATP-dependent chromatin remodelers that use ATP hydrolysis to alter chromatin structure. Distinct BAF complex compositions are possible through combinatorial assembly of homologous subunit families and can serve non-redundant functions. In mammalian neural development, developmental stage-specific BAF assemblies are found in embryonic stem cells, neural progenitors and postmitotic neurons. In particular, the neural progenitor-specific BAF complexes are essential for controlling the kinetics and mode of neural progenitor cell division, while neuronal BAF function is necessary for the maturation of postmitotic neuronal phenotypes as well as long-term memory formation.
6. SMARCB1 (SWI/SNF-related matrix-associated actin-dependent regulator of chromatin subfamily B member 1) is a component of [this complex].
  Evidence (PMID 25195934; Homo sapiens): The BAF (mammalian SWI/SNF) complexes are a family of multi-subunit ATP-dependent chromatin remodelers that use ATP hydrolysis to alter chromatin structure. Distinct BAF complex compositions are possible through combinatorial assembly of homologous subunit families and can serve non-redundant functions. In mammalian neural development, developmental stage-specific BAF assemblies are found in embryonic stem cells, neural progenitors and postmitotic neurons. In particular, the neural progenitor-specific BAF complexes are essential for controlling the kinetics and mode of neural progenitor cell division, while neuronal BAF function is necessary for the maturation of postmitotic neuronal phenotypes as well as long-term memory formation.
7. SMARCC1 (SWI/SNF complex subunit SMARCC1) is a component of [this complex].
  Evidence (PMID 25195934; Homo sapiens): The BAF (mammalian SWI/SNF) complexes are a family of multi-subunit ATP-dependent chromatin remodelers that use ATP hydrolysis to alter chromatin structure. Distinct BAF complex compositions are possible through combinatorial assembly of homologous subunit families and can serve non-redundant functions. In mammalian neural development, developmental stage-specific BAF assemblies are found in embryonic stem cells, neural progenitors and postmitotic neurons. In particular, the neural progenitor-specific BAF complexes are essential for controlling the kinetics and mode of neural progenitor cell division, while neuronal BAF function is necessary for the maturation of postmitotic neuronal phenotypes as well as long-term memory formation.
8. SMARCC2 (SWI/SNF complex subunit SMARCC2) is a component of [this complex].
  Evidence (PMID 25195934; Homo sapiens): The BAF (mammalian SWI/SNF) complexes are a family of multi-subunit ATP-dependent chromatin remodelers that use ATP hydrolysis to alter chromatin structure. Distinct BAF complex compositions are possible through combinatorial assembly of homologous subunit families and can serve non-redundant functions. In mammalian neural development, developmental stage-specific BAF assemblies are found in embryonic stem cells, neural progenitors and postmitotic neurons. In particular, the neural progenitor-specific BAF complexes are essential for controlling the kinetics and mode of neural progenitor cell division, while neuronal BAF function is necessary for the maturation of postmitotic neuronal phenotypes as well as long-term memory formation.
9. SMARCD1 (SWI/SNF-related matrix-associated actin-dependent regulator of chromatin subfamily D member 1) is a component of [this complex].
  Evidence (PMID 25195934; Homo sapiens): The BAF (mammalian SWI/SNF) complexes are a family of multi-subunit ATP-dependent chromatin remodelers that use ATP hydrolysis to alter chromatin structure. Distinct BAF complex compositions are possible through combinatorial assembly of homologous subunit families and can serve non-redundant functions. In mammalian neural development, developmental stage-specific BAF assemblies are found in embryonic stem cells, neural progenitors and postmitotic neurons. In particular, the neural progenitor-specific BAF complexes are essential for controlling the kinetics and mode of neural progenitor cell division, while neuronal BAF function is necessary for the maturation of postmitotic neuronal phenotypes as well as long-term memory formation.
10. SMARCD3 (SWI/SNF-related matrix-associated actin-dependent regulator of chromatin subfamily D member 3) is a component of [this complex].
  Evidence (PMID 25195934; Homo sapiens): The BAF (mammalian SWI/SNF) complexes are a family of multi-subunit ATP-dependent chromatin remodelers that use ATP hydrolysis to alter chromatin structure. Distinct BAF complex compositions are possible through combinatorial assembly of homologous subunit families and can serve non-redundant functions. In mammalian neural development, developmental stage-specific BAF assemblies are found in embryonic stem cells, neural progenitors and postmitotic neurons. In particular, the neural progenitor-specific BAF complexes are essential for controlling the kinetics and mode of neural progenitor cell division, while neuronal BAF function is necessary for the maturation of postmitotic neuronal phenotypes as well as long-term memory formation.
11. SMARCE1 (SWI/SNF-related matrix-associated actin-dependent regulator of chromatin subfamily E member 1) is a component of [this complex].
  Evidence (PMID 25195934; Homo sapiens): The BAF (mammalian SWI/SNF) complexes are a family of multi-subunit ATP-dependent chromatin remodelers that use ATP hydrolysis to alter chromatin structure. Distinct BAF complex compositions are possible through combinatorial assembly of homologous subunit families and can serve non-redundant functions. In mammalian neural development, developmental stage-specific BAF assemblies are found in embryonic stem cells, neural progenitors and postmitotic neurons. In particular, the neural progenitor-specific BAF complexes are essential for controlling the kinetics and mode of neural progenitor cell division, while neuronal BAF function is necessary for the maturation of postmitotic neuronal phenotypes as well as long-term memory formation.

Regulated entity: Neural progenitor-specific SWI/SNF
Identifier: SIGNOR-C477
Members: ARID1A, ACTL6A, SMARCA2, ACTB, SMARCB1, SMARCD3, SMARCC2, PHF10, SMARCC1, SMARCE1, SMARCD1